# 2,3-bisphosphoglycerate-dependent phosphoglycerate mutase (gene GPMA, UniProt Q8E0G9, HMDBP13184); also called BPG-dependent PGAM, PGAM, Phosphoglyceromutase, dPGM

Organism: Streptococcus agalactiae 2603V/R
EC: 5.4.2.11
Specific function: Catalyzes the interconversion of 2-phosphoglycerate and 3-phosphoglycerate.
Domains: PGAM (PF00300)

## Pathways
Biosynthesis of amino acids (map01230); Biosynthesis of secondary metabolites (map01110); Carbon metabolism (map01200); Glycine, serine and threonine metabolism (map00260); glycolysis; Glycolysis / Gluconeogenesis (map00010); Methane metabolism (map00680); Microbial metabolism in diverse environments (map01120)

## Gene Ontology
Biological process: gluconeogenesis; glycolysis
Molecular function: 2,3-bisphosphoglycerate-dependent phosphoglycerate mutase activity

## References
PMID 12200547